Possible Homo sapiens genes, matched automatically to the figure's text: C2, KY, CIT, SI

Caption: Arrows indicate reaction steps along the pathway and are labeled with the rate constant for the reaction. Dashed arrows denote Smad7 synthesis through gene expression. We use overbars to represent internalized receptor species in the endosome and the symbol “/” to indicate “or” in grouping the C1T and C1B ligand-receptor complexes as C1T/B. Different colors group the three modules, where blue indicates receptor trafficking, green indicates Smad nucleocytoplasmic shuttling, and red indicates negative feedback.
Paper: Characterization of Negative Feedback Network Motifs in the TGF-β Signaling Pathway. Daniel Nicklas, et al. PLoS One. 2013;8(12):e83531. PMC3875243, Figure 1
Pathway figure: Characterization of Negative Feedback Network Motifs in the TGFB Signaling Pathway
